glycine-modified Kdo-lipid A (Vibrio cholerae serogroup O1 El Tor) (cpd46251) in ModelSEED biochemistry

formula C100H180N3O37P3, charge -6, mass 2109.441; SMILES CCCCCCCCCCCCCC(=O)O[C@H](CCCCCCCCCCC)CC(=O)N[C@H]1[C@H](OC[C@H]2O[C@H](OP(=O)([O-])[O-])[C@H](NC(=O)C[C@H](O)CCCCCCCCCCC)[C@@H](OC(=O)C[C@H](O)CCCCCCCCC)[C@@H]2O)O[C@H](CO[C@]2(C(=O)[O-])C[C@@H](OP(=O)([O-])[O-])[C@@H](O)[C@@H]([C@H](O)CO)O2)[C@@H](OP(=O)([O-])[O-])[C@@H]1OC(=O)C[C@@H](CCCCCCCCC)OC(=O)C[C@@H](CCCCCCCCC)OC(=O)C[NH3+]; InChIKey ZLZMZHADXVVVMJ-DRWJBZHBSA-H

MetaCyc CPD2G6Z-10

Formed in:
- phospho-alpha-Kdo-lipid A (Vibrio cholerae serogroup O1 El Tor) + a glycyl-[AlmF glycyl-carrier protein] <=> glycine-modified Kdo-lipid A (Vibrio cholerae serogroup O1 El Tor) + an [AlmF glycyl-carrier protein] (rxn59977)
Consumed in:
- glycine-modified Kdo-lipid A (Vibrio cholerae serogroup O1 El Tor) + a glycyl-[AlmF glycyl-carrier protein] <=> H+ + diglycine-modified Kdo-lipid A (Vibrio cholerae serogroup O1 El Tor) + an [AlmF glycyl-carrier protein] (rxn57024)